Porphyromonas gingivalis-Host Interactions: Open War or Intelligent Guerilla Tactics?
Porphyromonas gingivalis-Host Interactions: Open War or Intelligent Guerilla Tactics?. George Hajishengallis. Microbes Infect. ;11(6-7):637-645. PMC2704251, F1

P. gingivalis is predominantly recognized by the TLR2/1 heterodimer []. Through its fimbriae, the pathogen binds CXCR4 which cross-talks with and suppresses the TLR2/1-induced TIRAP/MyD88-mediated antimicrobial pathway []. The mechanism involves CXCR4-induced activation of cAMP-dependent protein kinase A (PKA) which suppresses NF-κB activation and induction of proinflammatory cytokines and antimicrobial molecules, such as the inducible nitric oxide synthase (iNOS). These inhibitory effects promote P. gingivalis survival in vitro and in vivo []. The CXCR4 mechanism does not however inhibit the P. gingivalis-induced inside-out signaling, which proceeds via phosphatidylinositol 3-kinase (PI3K) and cytohesin-1 and activates the high-affinity conformation of CR3 [, ](and unpublished data). Intriguingly, P. gingivalis interacts with activated CR3 and is thereby internalized; this is a relatively safe portal of entry since CR3 is not linked to vigorous microbicidal mechanisms [, ]. Moreover, the P. gingivalis-CR3 interaction induces outside-in signaling, which via extracellular signal-related kinase 1/2 (ERK1/2) downregulates IL-12 p35 and p40 mRNA expression [], possibly through ERK1/2 suppression of IRF-1 and ICSBP transcription factors []. At the protein level, the outcome is reduced production of bioactive IL-12 resulting in impaired immune clearance of P. gingivalis in vivo [].

Text mining of the figure suggests these Homo sapiens genes: TLR2, TLR1, CXCR4, TIRAP, MYD88
